Pathway figure: Association of DGAT1 With Cattle, Buffalo, Goat, and Sheep Milk and Meat Production Traits
Paper: Association of DGAT1 With Cattle, Buffalo, Goat, and Sheep Milk and Meat Production Traits. Muhammad Zahoor Khan, et al. Front Vet Sci. 2021;8:712470. PMC8415568, F1

Caption: The synthesis of triacylglycerol by DGAT1 using glycerol-3-phosphate pathway (https://david.ncifcrf.gov/kegg.jsp?path=bta00561$Glycerolipid%20metabolism&termId=550009448&source=kegg).
